MNXR183118: reaction in the MetaNetX namespace

Reaction: GDP + (Man)1(*)2 = GDP-alpha-D-mannose
Not balanced or not checked.
Compounds:
- GDP (MNXM1103285; chebi:58189), C10H12N5O11P2, charge -3, SMILES NC1=NC2=C(N=CN2[C@@H]2O[C@H](COP(=O)([O-])OP(=O)([O-])[O-])[C@@H](O)[C@H]2O)C(=O)N1
- (Man)1(*)2 (MNXM731703; seedM:cpd21672)
- GDP-alpha-D-mannose (MNXM1104188; chebi:57527), C16H23N5O16P2, charge -2, SMILES NC1=NC2=C(N=CN2[C@@H]2O[C@H](COP(=O)([O-])OP(=O)([O-])O[C@H]3O[C@H](CO)[C@@H](O)[C@H](O)[C@@H]3O)[C@@H](O)[C@H]2O)C(=O)N1

The same reaction in each source database:
- ModelSEED rxn39654: GDP-mannose = GDP + (Man)1(*)2
